SfmCy2, Oxidoreductase (MITE MITE0000309; uniprot B0CN23, genpept ABI22129.1)

Organism: Streptomyces lavendulae
Cluster: saframycin A, saframycin B (MIBiG BGC0000422)
Cofactors: FAD
Deamination, maturation of prodrug in extracellular space

Reaction 1: deamination. Deamination of saframycin to give active compound.
  COC1=C(C)C(=O)C2=C(C1=O)[C@@H]1[C@@H]3CC4=C(C(=O)C(OC)=C(C)C4=O)[C@H](CNC(=O)C(C)N)N3[C@@H](O)[C@H](C2)N1C.O => COC1=C(C)C(=O)C2=C(C1=O)[C@@H]1[C@@H]3CC4=C(C(=O)C(OC)=C(C)C4=O)[C@H](CNC(=O)C(C)=O)N3[C@@H](O)[C@H](C2)N1C + N (Deamination of saframycin (in extracellular space)) [intermediate]
  reaction SMARTS: [#8:11]=[#6:10]1-[#6:12](=[#6:16](-[#6:17](=[#8:18])-[#6:19]2-[#6:20]\[#6@:21]3-[#6@:28]4-[#6:29]5-[#6:39](=[#8:40])-[#6:36](-[#8:37]-[#6:38])=[#6:34](-[#6:35])-[#6:32](=[#8:33])-[#6:30]=5-[#6:31]-[#6@:25](/[#7:26]/4-[#6:27])-[#6@:23](/[#8:24])-[#7:22]-3-[#6@@:8](\[#6:7]-[#7:6]-[#6:4](=[#8:5])-[#6:2]([#7:3])-[#6:1])-[#6:9]-1=2)-[#6:15])-[#8:13]-[#6:14].[#8:41]>>[#8:11]=[#6:10]1-[#6:12](=[#6:16](-[#6:17](=[#8:18])-[#6:19]2-[#6:20]\[#6@:21]3-[#6@:28]4-[#6:29]5-[#6:39](=[#8:40])-[#6:36](-[#8:37]-[#6:38])=[#6:34](-[#6:35])-[#6:32](=[#8:33])-[#6:30]=5-[#6:31]-[#6@:25](/[#7:26]/4-[#6:27])-[#6@:23](/[#8:24])-[#7:22]-3-[#6@@:8](\[#6:7]-[#7:6]-[#6:4](=[#8:5])-[#6:2](=[#8:41])-[#6:1])-[#6:9]-1=2)-[#6:15])-[#8:13]-[#6:14].[#7]
  evidence: Heterologous expression, In vitro assay, Knock-out studies; doi:10.1002/anie.201704726

References: doi:10.1002/anie.201704726